Common signaling pathway for Toll/IL-1R (TIR) family members
Opposing Functions of Classic and Novel IL-1 Family Members in Gut Health and Disease. Loris R. Lopetuso, et al. Front Immunol. 2013;4:181. PMC3705591, F2

Common signaling pathway for Toll/IL-1R (TIR) family members. TLRs possess significant homology to IL-1R family members and share a similar cytoplasmic TIR domain with receptors of IL-1, IL-18, IL-33, and IL-36. The TIR domain is essential for recruitment of cytoplasmic adapter proteins, which in turn initiates downstream signaling cascades. PAMPS, pathogen-associated molecular patterns.

Candidate Homo sapiens genes, from OCR of the figure and alias matching: IL33, MYD88, IRAK2, TRAF6
